Relations of Homo sapiens TBX5-AS1 in Comparative Toxicogenomics Database, through Pathway Commons

TBX5-AS1 is affected by benzo[a]pyrene [PMID 32234424]; permethrin [PMID 37047231]; sunitinib [PMID 31533062].